MICOS complex subunit MIC19
KEGG ortholog K17788
Symbol: MIC19

Genes in model organisms
  Saccharomyces cerevisiae (budding yeast): MIC19
  Schizosaccharomyces pombe (fission yeast): mic19
